PDE4A (Homo sapiens): relations recorded in Recon X
These relations were computed from reaction records, so a cited paper may support only one of the underlying steps.

PDE4A catalyses a step that follows the step catalysed by ADCY1 [PMID 1427768, 1677768, 2001286, 2114169, 3104109, 6328915 and 60 more]; ADCY10 [PMID 1427768, 1677768, 2001286, 2114169, 3104109, 6328915 and 60 more]; ADCY3 [PMID 1427768, 1677768, 2001286, 2114169, 3104109, 6328915 and 61 more]; ADCY4 [PMID 1427768, 1677768, 2001286, 2114169, 3104109, 6328915 and 60 more]; ADCY5 [PMID 1427768, 1677768, 2001286, 2114169, 3104109, 6328915 and 60 more]; ADCY6 [PMID 1427768, 1677768, 2001286, 2114169, 3104109, 6328915 and 60 more]; ADCY7 [PMID 1427768, 1677768, 2001286, 2114169, 3104109, 6328915 and 60 more]; ADCY9 [PMID 1427768, 1677768, 2001286, 2114169, 3104109, 6328915 and 60 more].
PDE4A catalyses a step that precedes the step catalysed by AACS [PMID 8884271, 9210593, 9419816, 10725373, 10872825, 10906126 and 14 more]; ACSL1 [PMID 8884271, 9210593, 9419816, 10725373, 10872825, 10906126 and 14 more]; ACSL3 [PMID 8884271, 9210593, 9419816, 10725373, 10872825, 10906126 and 14 more]; ACSL4 [PMID 8884271, 9210593, 9419816, 10725373, 10872825, 10906126 and 14 more]; AK1 [PMID 8884271, 9210593, 9419816, 10725373, 10872825, 10906126 and 13 more]; AK5 [PMID 8884271, 9210593, 9419816, 9434148, 10725373, 10872825 and 14 more]; AK7 [PMID 8884271, 9210593, 9419816, 10725373, 10872825, 10906126 and 13 more]; ALDH1A3 [PMID 8884271, 9210593, 9419816, 10725373, 10872825, 10906126 and 15 more]; ALDH3A1 [PMID 8884271, 9210593, 9419816, 10725373, 10872825, 10906126 and 15 more]; ALDH3B1 [PMID 8884271, 9210593, 9419816, 10725373, 10872825, 10906126 and 15 more]; ALDH3B2 [PMID 8884271, 9210593, 9419816, 10725373, 10872825, 10906126 and 15 more]; AMPD1 [PMID 1400401, 1429593, 2345176, 8562305, 8884271, 9102399 and 26 more]; AMPD2 [PMID 1400401, 1429593, 2345176, 8562305, 8884271, 9102399 and 26 more]; AMPD3 [PMID 1400401, 1429593, 2345176, 8562305, 8884271, 9102399 and 26 more]; BAAT [PMID 8884271, 9210593, 9419816, 10725373, 10872825, 10906126 and 14 more]; FASN [PMID 8884271, 9210593, 9419816, 9759482, 10725373, 10872825 and 16 more]; GPD2 [PMID 1924964, 2009071, 2884217, 7341659, 8884271, 9210593 and 18 more]; LEFTY1 [PMID 438652, 6173037, 8884271, 9210593, 9419816, 10725373 and 18 more]; NT5C2 [PMID 8884271, 9210593, 9419816, 10725373, 10872825, 10906126 and 14 more]; OXSM [PMID 8884271, 9210593, 9419816, 9759482, 10725373, 10872825 and 16 more]; PRPS1 [PMID 8884271, 9210593, 9419816, 10725373, 10872825, 10906126 and 13 more]; PRPS2 [PMID 8884271, 9210593, 9419816, 10725373, 10872825, 10906126 and 13 more]; PYCR1 [PMID 438652, 6173037, 8884271, 9210593, 9419816, 10725373 and 18 more]; PYCR2 [PMID 438652, 6173037, 8884271, 9210593, 9419816, 10725373 and 18 more]; PYCR3 [PMID 438652, 6173037, 8884271, 9210593, 9419816, 10725373 and 18 more].
PDE4A catalyses a step that precedes the step catalysed by SLC27A2 [PMID 8884271, 9210593, 9419816, 10725373, 10872825, 10906126 and 13 more].
PDE4A controls consumption of 3',5'-cyclic AMP(1-) [PMID 8562305, 8884271, 9102399, 9210593, 9371714, 9419816 and 22 more].
PDE4A controls production of adenosine 5'-monophosphate [PMID 8884271, 9210593, 9419816, 10725373, 10872825, 10906126 and 13 more].